Relations of Homo sapiens FOXP4-AS1 in Comparative Toxicogenomics Database, through Pathway Commons

FOXP4-AS1 is affected by S-(1,2-dichlorovinyl)-L-cysteine [PMID 35811015]; gold molecular entity [PMID 34973136]; sodium arsenite [PMID 34032870].